Category: Chronic progressive chorea
Organism: Homo sapiens
Source: DisGeNet, disease

Members (2):
- CACNA2D2, NKX2-1